Organism: Homo sapiens
EC: 2.4.3.-
Specific function: Catalyzes the polycondensation of alpha-2,8-linked sialic acid required for the synthesis of polysialic acid (PSA), which is present on the embryonic neural cell adhesion molecule (N-CAM), necessary for plasticity of neural cells.
Domains: Glyco_transf_29 (PF00777)

## Pathways
protein glycosylation

## Gene Ontology
Biological process: ganglioside biosynthetic process; N-glycan processing; nervous system development; oligosaccharide metabolic process; cellular protein modification process; protein glycosylation
Cellular component: integral to membrane; Golgi membrane
Molecular function: alpha-N-acetylneuraminate alpha-2,8-sialyltransferase activity; sialic acid binding

## References
PMID 14702039, PMID 15489334, PMID 16959974, PMID 15372022, PMID 7624364, PMID 11279095

Protein: CMP-N-acetylneuraminate-poly-alpha-2,8-sialyltransferase (gene ST8SIA4, UniProt Q92187, HMDBP14324); also called Alpha-2,8-sialyltransferase 8D, Polysialyltransferase-1, Sialyltransferase 8D, Sialyltransferase St8Sia IV, SIAT8-D, ST8SiaIV